# GFUS
Organism: Homo sapiens
Identifier: Q13630
Protein name: GDP-L-fucose synthase

Regulation collected from pathway and interaction resources:
- Binding partners, no direction known: GFUS [HINT, HuRI, IntAct; PMID 23774504, 32296183]

Intercellular roles and location: intracellular